Ortholog: interleukin 17 receptor D
KEGG ortholog K05167
Symbol: IL17RD, SEF

## Diseases
  Hypogonadotropic hypogonadism (H00255)

## Functional classification
  KEGG Orthology (KO) > Brite Hierarchies > Protein families: signaling and cellular processes > Cytokine receptors
  Cytokine receptors > Interleukin receptor families > IL17 receptor family

## Genes in model organisms
  Homo sapiens (human): IL17RD
  Mus musculus (house mouse): Il17rd
  Rattus norvegicus (rat): Il17rd
  Danio rerio (zebrafish): il17rd, si:ch211-207e14.4

## Cross-references
  GO: 0030368

## References
  Xiong S et al. hSef inhibits PC-12 cell differentiation by interfering with Ras-mitogen-activated protein kinase MAPK signaling. J Biol Chem 278:50273-82 (2003) doi:10.1074/jbc.M306936200
  Gaffen SL. Recent advances in the IL-17 cytokine family. Curr Opin Immunol 23:613-9 (2011) doi:10.1016/j.coi.2011.07.006
